cyclonite
Mus musculus, Comparative Toxicogenomics Database, MeSH C009160

Cyclonite results in decreased expression of mRNA:
- MIR1, Mir107, Mir10b, Mir1224, Mir134, Mir137, Mir145a, Mir15b, Mir181d, Mir182, Mir183, Mir185, Mir191, Mir200a, Mir200b, Mir200c, Mir214, Mir218, Mir222, Mir23b, Mir320, Mir328, Mir34a, Mir376b, Mir383, Mir429, Mir433, Mir486, Mir667, Mir674, Mir705, Mir709, Mir744, Mir762, Mirlet7b, Mirlet7d (PMID 19270793)

Cyclonite results in increased expression of mRNA:
- Mir101a, Mir101b, Mir122, Mir143, Mir146b, Mir148a, Mir152, Mir15a, Mir187, Mir192, Mir194-1, Mir195a, Mir204, Mir206, Mir20a, Mir22, Mir25, Mir27b, Mir28a, Mir29b-1, Mir30a, Mir30d, Mir30e, Mir411, Mir497, Mir598, Mir802, Mir93, Mir99a, Mir99b, Mirlet7g (PMID 19270793)

Cyclonite affects the expression of mRNA:
- Mir23a, Mir26b, Mir27a, Mir29a, Mir29c, Mir361, Mir451a, Mir690, Mir98, Mirlet7e, Mirlet7i (PMID 19270793)

Cyclonite results in decreased expression of mRNA modified form:
- Mir151, Mir330, Mir335, Mir423, Mir574, Mir770 (PMID 19270793)

Cyclonite results in increased expression of mRNA modified form:
- Mir129-2, Mir139, Mir30a, Mir30e, Mir7-1 (PMID 19270793)

Cyclonite affects the expression of mRNA modified form:
- Mir125a, Mir126a (PMID 19270793)
